N-Acetylmuramate (cpd01757) in ModelSEED biochemistry

formula C11H18NO8, charge -1, mass 292.0; SMILES CC(=O)N[C@H]1C(O)O[C@H](CO)[C@@H](O)[C@@H]1O[C@H](C)C(=O)[O-]; InChIKey MNLRQHMNZILYPY-MKFCKLDKSA-M

Synonyms: 2-[3-acetylamino-2,5-dihydroxy-6-(hydroxymethyl)tetrahydropyran-4-yl]oxypropanoic acid; 2-acetamido-3-O-(D-1-carboxyethyl)-2-deoxy-beta-D-glucose; 2-acetamido-3-O-[(1R)-1-carboxylatoethyl]-2-deoxy-D-glucopyranose; N-acetyl-D-muramate; N-acetyl-D-muramic acid; N-acetylmuramic acid; MurNAc; N-Acetyl-D-muramoate

KEGG C02713; MetaCyc NACMUR; ChEBI 28881; BiGG acmam, acmum

Formed in:
- N-Acetylmuramate [inside] <=> N-Acetylmuramate [outside] (rxn08049)
- H2O + N-Acetylmuramoyl-Ala <=> L-Alanine + N-Acetylmuramate (rxn14346)
- H2O + O-[-2-acetamido-3-O-(D-1-carboxyethyl)-2-deoxy-beta-D-glucopyranosyl]-2-deoxy-D-glucose => N-Acetyl-D-glucosamine + N-Acetylmuramate (rxn18005, EC 3.2.1.92)
- H2O + Peptidoglycans <=> N-Acetylmuramate + Peptides (rxn18147, EC 3.5.1.28)
- H2O [inside] + ATP [inside] + N-Acetylmuramate [outside] => ADP [inside] + Phosphate [inside] + H+ [inside] + N-Acetylmuramate [inside] (rxn18472, EC 3.6.3.17)
- H+ [outside] + N-Acetylmuramate [outside] <=> H+ [inside] + N-Acetylmuramate [inside] (rxn29661)
- H2O + N-acetyl-alpha-D-muramoyl-L-alanine(1-) <=> L-Alanine + N-Acetylmuramate (rxn41790, EC 3.5.1.28)
- H2O + N-Acetyl-beta-muramate 6-phosphate => Phosphate + N-Acetylmuramate (rxn43974, EC 3.1.3.105)
- H2O + N-acetyl-D-muramoyl-L-alanine <=> L-Alanine + N-Acetylmuramate (rxn49992)
- H2O + MurNAc 6-phosphate => Phosphate + N-Acetylmuramate (rxn53553)
- H2O + N-acetyl-beta-D-glucosaminyl-(1 -> 4)-N-acetyl-beta-D-muramate => N-Acetyl-D-glucosamine + N-Acetylmuramate (rxn57099)
Consumed in:
- Phosphoenolpyruvate [inside] + N-Acetylmuramate [outside] => Pyruvate [inside] + MurNAc 6-phosphate [inside] (rxn08048)
- N-Acetylmuramate + Protein N-pros-phosphohistidine <=> Protein histidine + MurNAc 6-phosphate (rxn14191, EC 2.7.1.69)
- N-Acetylmuramate + Protein N-pros-phosphohistidine <=> Protein histidine + N-Acetyl-beta-muramate 6-phosphate (rxn15746, EC 2.7.1.69)
- Phosphoenolpyruvate [inside] + N-Acetylmuramate [outside] => Pyruvate [inside] + N-Acetyl-beta-muramate 6-phosphate [inside] (rxn25991)
- H+ [inside] + N-Acetylmuramate [outside] + PTSH-PHOSPHORYLATED [inside] <=> N-Acetyl-beta-muramate 6-phosphate [inside] + Protein-Histidines [inside] (rxn41138, EC 2.7.1.192)
- ATP + N-Acetylmuramate <=> ADP + H+ + N-acetylmuramic acid-1-phosphate (rxn44831, EC 2.7.1.221)
- ATP + N-Acetylmuramate <=> ADP + H+ + MurNAc 6-phosphate (rxn53162)